yvcE
Bacillus subtilis 168, DBTBS 4.1

Genes
Genes Synonyms Direction Genome position Function COG ID
yvcE yzkA, yzkA, cwlO - 3573393..3574814

 

Operon evidence: Terminator prediction
Reference: Bisicchia P, et al. (2007)

Promoters

Binding factor Regulation Location Absolute position Binding seq.(cis-element) Experimental evidence
YycF Positive -65:-42 3576015..3576037 GTTTGAAACATAAATGTAATAAA Bisicchia P, et al. (2007): AR RG GS HM
SigA Promoter -50:+10 3575963..3576022 GTAATAAAATTTATCGCTAATTTGTCGAAACTTGATGGTATAATGATTCTCGTACATAAG Bisicchia P, et al. (2007): PE

Terminator

Terminator sequence Absolute position Position from stop codon Free energy [kcal/mol] Downstream of
TAATAAATATGACAAGGGCCTTCTATAAACAGAAGGCTCTTTCTTTATTAACAT
               >>>>>>>>>      <<<<<<<<<
3574327..3574350
-957..-934
-15.4
yvcE
